Pathway figure: Metabolic reprogramming of HCC cells
Paper: Multifaceted roles of lactate dehydrogenase in liver cancer (Review). Hai Jin, et al. Int J Oncol. 2025 Jun;66(6). PMC12118952, F2

Caption: Metabolic reprogramming of HCC cells. HCC cells meet the needs of rapid cell proliferation through metabolic reprogramming and aerobic glycolysis of hepatoma cells is enhanced (3). By reducing pyruvate to lactate, LDH maintains the dynamic balance of NADH/NAD+ in cells and ensures the stability of the intracellular redox environment (8). Glycolysis may also provide the PPP substrate required for nucleotide synthesis (41,42). LDH regulates lipid metabolism through the regulation of NAD+/NADH balance, with increased de novo fat synthesis and increased FA β-oxidation in hepatocellular carcinoma cells (67,68). Lactate can enter mitochondria through the lactate shuttle mechanism and be converted to pyruvate under the reverse catalysis of LDH. LDH participates in the TCA and provides more energy to cells (65). HCC, hepatocellular carcinoma; LDH, lactate dehydrogenase; GLUT1, glucose transporter; SGLT2, glucose transporter sodium-glucose cotransporter 2; P, phosphate; G-6-P, glucose-6-P; PPP, pentose phosphate pathway; R-5-P, ribose-5-P; G-3-P, glyceraldehyde-3-P; ATP, adenosine triphosphate; TCA, Tricarboxylic acid cycle; FA, fatty acid
